Left side:
- 4beta-methylzymosterol-4alpha-carboxylate [4β-methylzymosterol-4α-carboxylate]: CHEBI:64925; formula C29H45O3, charge -1; SMILES CC(C)=CCC[C@@H](C)[C@H]1CC[C@H]2C3=C(CC[C@]12C)[C@@]1(C)CC[C@H](O)[C@@](C)(C(=O)[O-])[C@@H]1CC3
- NAD(+) [NAD(1−)]: CHEBI:57540; formula C21H26N7O14P2, charge -1; SMILES NC(=O)c1ccc[n+]([C@@H]2O[C@H](COP(=O)([O-])OP(=O)([O-])OC[C@H]3O[C@@H](n4cnc5c(N)ncnc54)[C@H](O)[C@@H]3O)[C@@H](O)[C@H]2O)c1
Right side:
- 3-dehydro-4-methylzymosterol: CHEBI:50593; formula C28H44O, charge 0; SMILES CC(C)=CCC[C@@H](C)[C@H]1CC[C@H]2C3=C(CC[C@]12C)[C@@]1(C)CCC(=O)C(C)[C@@H]1CC3
- CO2 [carbon dioxide]: CHEBI:16526; formula CO2, charge 0; SMILES O=C=O
- NADH [NADH(2−)]: CHEBI:57945; formula C21H27N7O14P2, charge -2; SMILES NC(=O)C1=CN([C@@H]2O[C@H](COP(=O)([O-])OP(=O)([O-])OC[C@H]3O[C@@H](n4cnc5c(N)ncnc54)[C@H](O)[C@@H]3O)[C@@H](O)[C@H]2O)C=CC1
Reaction SMILES (left to right): [H][C@@]12CCC3=C(CC[C@@]4(C)[C@@]3([H])CC[C@]4([H])[C@H](C)CCC=C(C)C)[C@@]1(C)CC[C@H](O)[C@@]2(C)C(=O)[O-].NC(=O)C1=CC=C[N+]([C@@H]2O[C@H](COP(=O)([O-])OP(=O)([O-])OC[C@H]3O[C@@H](N4C=NC5=C4N=CN=C5N)[C@H](O)[C@@H]3O)[C@@H](O)[C@H]2O)=C1>>[H][C@@]12CC[C@]([H])([C@H](C)CCC=C(C)C)[C@@]1(C)CCC1=C2CC[C@@]2([H])C(C)C(=O)CC[C@]12C.O=C=O.NC(=O)C1=CN([C@@H]2O[C@H](COP(=O)([O-])OP(=O)([O-])OC[C@H]3O[C@@H](N4C=NC5=C4N=CN=C5N)[C@H](O)[C@@H]3O)[C@@H](O)[C@H]2O)C=CC1
Status: approved, chemically balanced.

Enzymes curated in Swiss-Prot (4 proteins, 4 organisms):
- Mus musculus (Mouse): Nsdhl, Sterol-4-alpha-carboxylate 3-dehydrogenase, decarboxylating (Q9R1J0; physiological direction left-to-right; experimental; PMID:14567972)
- Bos taurus (Bovine): NSDHL, Sterol-4-alpha-carboxylate 3-dehydrogenase, decarboxylating (Q3ZBE9; physiological direction left-to-right; by similarity)
- Homo sapiens (Human): NSDHL, Sterol-4-alpha-carboxylate 3-dehydrogenase, decarboxylating (Q15738; physiological direction left-to-right; by similarity)
- Rattus norvegicus (Rat): Nsdhl, Sterol-4-alpha-carboxylate 3-dehydrogenase, decarboxylating (Q5PPL3; physiological direction left-to-right; by similarity)

Literature: PMID:23583456, PMID:16246076, PMID:4394229, PMID:4401584

These participants make up RHEA:47160: 4beta-methylzymosterol-4alpha-carboxylate + NAD(+) = 3-dehydro-4-methylzymosterol + CO2 + NADH
